Morphogen control of wing growth through the Fat signaling pathway
Morphogen control of wing growth through the Fat signaling pathway. Dragana Rogulja, et al. Dev Cell. ;15(2):309-321. PMC2613447, Figure 7

A) Schematic of a cell within a Ds gradient. Characterization of Fat staining in discs with clones of cells mutant for or over-expressing Ds indicates that localization of Fat at the membrane can be influenced by the levels of Ds in neighboring cells. Since every cell in a Ds gradient sees more Ds on one side than it does on the other, we suggest that Fat protein could be asymmetrically localized (as indicated). Alternatively, Fat might be uniformly localized but asymmetrically activated. If this asymmetric localization or activity influenced Fat and Ds in neighboring cells, then the asymmetry could be propagated through local cell-cell interactions. The asymmetric localization and/or activity of Fat within a cell results in asymmetric localization of Dachs to the membrane ()(). We suggest that where Dachs can accumulate at the membrane, it locally promotes the degradation and inactivation of Warts (; ). We further suggest that Warts locally inhibits the activity of its substrate, Yki (), but where Warts is absent active Yki can be produced, which would then enter the nucleus (arrow) and regulate gene expression to promote growth (; ). A transcriptional signal in this context is thus generated from a side of cell opposite to where Fat and Ds are engaged. B) When Ds is uniformly expressed, active Fat would be localized to the membrane around the entire circumference of the cell, where it would antagonize the localization of Dachs to the membrane (). This in turn would allow accumulation of active Warts, and consequently increase inhibition of Yki. C) In the absence of Ds or Fat, Dachs would accumulate at the membrane around the entire circumference of the cell, resulting in uniformly low levels of active Warts, and thereby allowing more Yki to enter the nucleus. By modulating Fat-Ds interactions, a gradient of Four-jointed (not shown) could establish a gradient of Ds-Fat binding activity even under conditions where Ds expression is relatively uniform.

Automatic matches of the figure's words to Homo sapiens gene names (unchecked): DACH1, CD36, LATS1
